NAD Metabolism in an organism that the file does not name
Subsystem of OptFlux repository model iBP722, a genome-scale metabolic model of an organism that the file does not name. It holds 1 reaction and 1 gene.
The model file names no subsystems; reactions are grouped by the subsystem or pathway that their identifiers have in BiGG, VMH, KEGG or MetaCyc, so a group may be only a fragment of its pathway.

reaction | equation | compartment | EC | gene rule | PMID
NP1: Nicotinate D-ribonucleoside:orthophosphate ribosyltransferase | Orthophosphate + Nicotinate D-ribonucleoside → H+ + Nicotinate + alpha-D-Ribose 1-phosphate | cytosol | 2.4.2.1 | Asuc_0624 | -